Opn1sw (MGI:MGI:99438)
GO-CAM causal activity model. Organism: Mus musculus.

Other statements:
- Opn1sw (located in photoreceptor outer segment (part of retina layer)) [PMID 19332056]
- Opn1sw (located in photoreceptor outer segment (part of retina)) [PMID 23351594]
- Opn1sw (located in photoreceptor outer segment (part of retinal cone cell)) [PMID 10813773]
- Opn1sw (located in photoreceptor outer segment) [PMID 12651948]